2-oxo-4-hydroxyhexanoate (cpd25592) in ModelSEED biochemistry

formula C6H7O4, charge -1, mass 144.0; SMILES CC/C(O)=C/C(=O)C(=O)[O-]; InChIKey LFUDJPSVPQJXKT-ARJAWSKDSA-M

Synonyms: (3Z)-4-hydroxy-2-oxohexenoate

MetaCyc CPD-9166

Formed in:
- H2O + 2-oxo-4-hexenoate <=> 2 H+ + 2-oxo-4-hydroxyhexanoate (rxn25189)
- H2O + Acceptor + 2-oxo-4-hexenoate <=> 2-oxo-4-hydroxyhexanoate + Donor-H2 (rxn41525)
- 4-Hydroxy-2-oxohexanoate + Acceptor <=> 2-oxo-4-hydroxyhexanoate + Donor-H2 (rxn48342)
Consumed in:
- 2 H+ + 2-oxo-4-hydroxyhexanoate <=> Pyruvate + Propanal (rxn25190)